MNXR180839: triacylglycerol acylhydrolase (16:0/18:1(11Z)/18:1(11Z))

Reaction: 1,2-Diacyl-sn-glycerol (1-hexadecanoyl,2-(11Z)-octadecenoyl, 16:0/18:1(11Z)) (MNXM145578) + octadecenoate (MNXM65309) = Triacylglycerol (16:0/18:1(11Z)/18:1(11Z)) (MNXM728751) + H2O (WATER)
Not balanced or not checked.

The same reaction in each source database:
- ModelSEED rxn35095 (triacylglycerol acylhydrolase (16:0/18:1(11Z)/18:1(11Z)); R_TAGAH16018111Z18111Z): H2O + Triacylglycerol (16:0/18:1(11Z)/18:1(11Z)) = H+ + octadecenoate + 1,2-Diacyl-sn-glycerol (1-hexadecanoyl,2-(11Z)-octadecenoyl, 16:0/18:1(11Z))
